Dmtn (MGI:MGI:99670)
Organism: Mus musculus
Type: Gene Ontology causal activity model

Other statements:
- Dmtn (located in cortical cytoskeleton (part of erythrocyte)) [direct assay: PMID 18723693]
- Dmtn (located in membrane (part of erythrocyte)) [direct assay: PMID 18723693]
- Dmtn (located in postsynaptic density) [direct assay: PMID 17114649]